hsa-miR-6730-3p
Homo sapiens, miRTarBase

Content: experimentally tested microRNA to target interactions; genes are those of the organism named

Weak evidence from HITS-CLIP, PMID 19536157 (8):
ALDH1L2 DYNLL2 LSAMP MTF2 MTMR6 TMEM151B UFL1 ZBTB34

Weak evidence from HITS-CLIP, PMID 22927820 (2):
- PKD1 (polycystin 1, transient receptor potential channel interacting)
- HNRNPU (heterogeneous nuclear ribonucleoprotein U)

Weak evidence from HITS-CLIP, PMID 23313552 (6):
INSIG1, IRS2, PARP15, SMC2, KMT2A, CCDC71L

Weak evidence from HITS-CLIP, PMID 23824327 (26):
- ABCA12 (ATP binding cassette subfamily A member 12)
- ADPRH (ADP-ribosylarginine hydrolase)
- BAZ2A (bromodomain adjacent to zinc finger domain 2A)
- C1orf87 (chromosome 1 open reading frame 87)
- CAMK2N1 (calcium/calmodulin dependent protein kinase II inhibitor 1)
- DCP2 (decapping mRNA 2)
- FBXO44 (F-box protein 44)
- HIP1 (huntingtin interacting protein 1)
- ITPKC (inositol-trisphosphate 3-kinase C)
- JPH2 (junctophilin 2)
- KIAA0408 (KIAA0408)
- KLHL9 (kelch like family member 9)
- METTL21A (methyltransferase 21A, HSPA lysine)
- MFSD6 (major facilitator superfamily domain containing 6)
- MPP2 (MAGUK p55 scaffold protein 2)
- MTCL3 (MTCL family member 3)
- MTX3 (metaxin 3)
- MYO1H (myosin IH)
- NOS1AP (nitric oxide synthase 1 adaptor protein)
- PALM2AKAP2 (PALM2 and AKAP2 fusion)
- PIGS (phosphatidylinositol glycan anchor biosynthesis class S)
- POLA2 (DNA polymerase alpha 2, accessory subunit)
- RALY (RALY heterogeneous nuclear ribonucleoprotein)
- SMOC1 (SPARC related modular calcium binding 1)
- TMEM67 (transmembrane protein 67)
- TRIM63 (tripartite motif containing 63)

Weak evidence from HITS-CLIP, PMID 24906430 (2):
ERBB2 FEM1A

Weak evidence from HITS-CLIP, PMID 28735896 (1):
- CMTM6 (CKLF like MARVEL transmembrane domain containing 6)

Weak evidence from PAR-CLIP, PMID 20371350 (1):
ZNF516

Weak evidence from PAR-CLIP, PMID 21572407 (3):
SELENOI, BICD2, CHIC1

Weak evidence from PAR-CLIP, PMID 22012620 (4):
CCND2, TMEM200C, EZR, CACUL1

Weak evidence from PAR-CLIP, PMID 22100165 (1):
- KDM6A (lysine demethylase 6A)

Weak evidence from PAR-CLIP, PMID 23446348 (1):
RPS4X

Weak evidence from PAR-CLIP, PMID 23592263 (7):
- ZNF776 (zinc finger protein 776)
- PPP1R16B (protein phosphatase 1 regulatory subunit 16B)
- PLD5 (phospholipase D family member 5)
- DDX39B (DExD-box helicase 39B)
- CCNT1 (cyclin T1)
- OXR1 (oxidation resistance 1)
- SETD3 (SET domain containing 3, actin N3(tau)-histidine methyltransferase)

Weak evidence from PAR-CLIP, PMID 26701625 (1):
- MNT (MAX network transcriptional repressor)

Weak evidence from PAR-CLIP, PMID 27292025 (4):
AGO2, TNFRSF10B, RPS6KL1, CEP57
